The Arachidonic Acid/Fatty Acid Ionophore (AAFAI) Family (TC 1.D.284)
============================================================

Transporter Classification Database family. Class 1: Channels/Pores; subclass 1.D: Non-Ribosomally Synthesized Channels.

The Arachidonic Acid/Fatty Acid Ionophore (AAFAI) Family Glutamate is the main excitatory transmitter in the mammalian central nervous system; glutamate transporters keep the synaptic glutamate concentrations at bay for normal brain function. Arachidonic acid (AA), docosahexaenoic acid (DHA), and other unsaturated fatty acids modulate glutamate transporters in cell- and tissue slices-based studies. Wang et al. 2024 investigated their effect and mechanism using a purified archaeal glutamate transporter homolog reconstituted into the lipid membranes. AA, DHA, and related fatty acids irreversibly inhibited the sodium-dependent concentrative substrate uptake into lipid vesicles within the physiologically relevant concentration range. In contrast, AA did not inhibit amino acid exchange across the membrane. The length and unsaturation of the aliphatic tail affected inhibition, and the free carboxylic headgroup is necessary. The inhibition potency did not correlate with the fatty acid effects on the bilayer deformation energies. AA does not affect the conformational dynamics of the protein, suggesting it does not inhibit structural transitions necessary for transport. Single-transporter and membrane voltage assays showed that AA and related fatty acids mediate cation leak, dissipating the driving sodium gradient. Thus, such fatty acids can act as cation ionophores, suggesting a general modulatory mechanism of membrane channels and ion-coupled transporters.